Automatic matches of the figure's words to Homo sapiens gene names (unchecked): FPGS, GART, GGH

Caption: Overview of the affected pathways in the THP-1 cells after treatment with the free MTX and MTX loaded NPs. Red arrow = increased, blue arrow = decreased, Methotrexate enters the cell mainly via reduced folate receptor (RCF). Folylpolyglutamyl synthetase (FPGS) catalyses the polyglutamation of MTX to produce MTX polyglutamates (MTX-PGs). MTX-PGs are better retained intracellularly than MTX because they are not susceptible to the ATP-binding cassette (ABC) that is responsible for MTX efflux. MTX-PGs have higher affinity than MTX to thymidylate synthetase (TS) and phosphoribosylglycinamide formyltransferase (GART). Deoxyuridine-5-monophosphate (dUMP), deoxythymidine monophosphate (dTMP), 5′-phosphoribosyl-glycinamide (GAR), 5′-phosphoribosyl-N-formylglycinamide (FGAR) and nitric oxide (NO). Pathway analysis was performed using Metaboanalyst 3.0 software following LC-MS assays of cell (THP-1 and A549) extracts following incubation with MTX and MTX-loaded NPs for 24 h.
Paper: LC-MS metabolomics comparisons of cancer cell and macrophage responses to methotrexate and polymer-encapsulated methotrexate. Mohammad Ahmad Al-Natour, et al. Int J Pharm X. 2019 Dec;1:100036. PMC6977166, F2
Pathway figure: Overview of the affected pathways in the THP-1 cells after treatment with the free MTX and MTX loaded NPs
